# D-ribulose-1,5-bisphosphate 5-phosphohydrolase
KEGG reaction R13090

## Equation
D-Ribulose 1,5-bisphosphate + H2O <=> D-Ribulose 1-phosphate + Orthophosphate

## Compounds
  H2O (C00001, H2O)
  Orthophosphate (C00009, H3PO4)
  D-Ribulose 1,5-bisphosphate (C01182, C5H12O11P2)
  D-Ribulose 1-phosphate (C22337, C5H11O8P)

## Substrate-product pairs
  D-Ribulose 1,5-bisphosphate / D-Ribulose 1-phosphate (RC00017)

## Pathways
  Glyoxylate and dicarboxylate metabolism (map00630)
  Metabolic pathways (map01100)

## Modules
  Pentose bisphosphate pathway (nucleoside degradation), archaea, nucleoside/NMP => 3-PGA/glycerone phosphate (M00968)

## Enzymes
  ribulose-1,5-bisphosphate 5-phosphatase (EC 3.1.3.109)

## Orthologs
  ribulose-1,5-bisphosphate 5-phosphatase (K26210)

## Comment
  ribulose 1,5-bisphosphate phosphatase

## Cross-references
  RHEA: 77886

## References
  Sato T et al. A non-carboxylating pentose bisphosphate pathway in halophilic archaea. Commun Biol 5:1290 (2022) PMID:36434094
